rimabotulinumtoxinB
Homo sapiens, Comparative Toxicogenomics Database, MeSH C096323

Interactions in context:
- rimabotulinumtoxinB results in increased cleavage of and results in increased degradation of VAMP2 protein (PMID 26615023)

Effects on cell and tissue processes:
- rimabotulinumtoxinB results in decreased spontaneous synaptic transmission, in Induced Pluripotent Stem Cells, Neurons (PMID 26615023)
